Type: synthetic organic

Targets:
GluN1 [Grin1] (antagonist, selective; pIC50 8.1; rat; PMID 1534584)
GluN2A [GRIN2A] (antagonist, selective; human)
GluN2B [GRIN2B] (antagonist, selective; human)
GluN2C [GRIN2C] (antagonist, selective; human)
GluN2D [GRIN2D] (antagonist, selective; human)

Ligand: L689560